Organism: Rattus norvegicus
Assembly: Heteropentamer

Components:
1. Chrng processed chain (Acetylcholine receptor subunit gamma, UniProt P18916-PRO_0000000336), 1 copy
2. Chrna1 processed chain (Acetylcholine receptor subunit alpha, UniProt P25108-PRO_0000000307), 2 copies
3. Chrnb1 processed chain (Acetylcholine receptor subunit beta, UniProt P25109-PRO_0000000317), 1 copy
4. Chrnd processed chain (Acetylcholine receptor subunit delta, UniProt P25110-PRO_0000000324), 1 copy

Ligands: acetylcholine (CHEBI:15355); nicotine (CHEBI:18723)
Evidence: biological system reconstruction evidence based on inference from background scientific knowledge used in manual assertion (ECO:0005547)
References: PMID 15701510

Complex: Muscle-type nicotinic acetylcholine receptor complex, alpha1-beta1-delta-gamma
Complex Portal accession: CPX-253
Also called: muscle-type nicotinic cholinergic receptor complex, alpha1-beta1-delta-gamma; muscle-type nicotinic acetylcholine-gated ion channel complex (foetal extrajunctional); muscle-type nicotinic acetylcholine receptor complex (foetal extrajunctional); muscle-type nicotinic acetylcholine receptor; alpha1-beta1-delta-gamma; muscle-type nicotinic cholinergic receptor complex (foetal extrajunctional); muscle-type nicotinic acetylcholine-gated receptor complex (foetal extrajunctional); muscle-type nicotinic acetylcholine-gated receptor-channel complex (foetal extrajunctional); muscle-type nicotinic acetylcholine-gated cation channel complex (foetal extrajunctional); ionotropic acetylcholine receptor complex (foetal extrajunctional)

A ligand-gated ion channel receptor complex that is sensitive to endogenous achetylcholine and exogenous nicotinic agents. Ligand binding causes a conformational change of the receptor resulting in the formation of a pore that is permeable to Na+ and/or Ca2+ (inward) and K+ (outward) thereby depolarising the neuron and ultimately producing muscle contractions. Mediates fast, short-lived synaptic transmission of neurotransmitters at the foetal extra-junctional, non-innervated muscle but acts slower than the adult receptor.

Properties: Consists of 5 subunits, 2x(alpha1), beta1, gamma and delta subunits. alpha-gamma and alpha-delta subunit interfaces form the ligand binding sites. The alpha subunit always supplies the ‘plus’-side of the ligand binding interface and determines ligand affinity whilst the other subunits supply the ‘minus’-binding side and determine ligand selectivity. The beta1 subunit can only occupy the 5th position and does not contribute to the ligand binding interfaces. Each subunit has four transmembrane domains and the transmembrane domains 2 line the channel influencing channel conductance and ion selectivity. Signal sequences guide cotranslational assembly in the ER membrane. Palmitoylation of cysteine residues during assembly influence cell-specific expression on the plasma membrane. N-linked, NH2-terminal glycosylation is required for insertion into the plasma membrane. Phosphorylation of the cytoplasmic loop regulates assembly, expression and function. The subunits for theses receptors are highy conserved from rays to human but experimental evidence only exists from two ray species (CPX-2187 & CPX-2635). MW ~290 kD for pentamer.

Gene Ontology: acetylcholine-gated cation channel activity (GO:0022848); nicotinic acetylcholine-gated receptor-channel complex (GO:0005892); acetylcholine binding (GO:0042166); acetylcholine receptor signaling pathway (GO:0095500)